Kinetic measurements of one enzymatic reaction
Geobacillus kaustophilus: In linear amides (EC 3.5.1), GK0924 (Q5L1H1). Source: Evolution of enzymatic activities in the enolase superfamily: N-succinylamino acid racemase and a new pathway for the irreversible conversion of D- to L-amino acids (PMID 16584181).
  forward direction; recombinant; pH 7.4, 25 °C; kcat 0.34 ± 0.02 s^-1, kcat/Km(N-Succinyl-L-tryptophan) 1100 ± 200 M^-1 s^-1, Km(N-Succinyl-L-tryptophan) 0.032 ± 0.006 M

Reaction: H2O + N-Succinyl-L-tryptophan <-> L-Tryptophan + Succinate (SABIO-RK)